Pathway figure: Response to abnormal liver blood tests
Paper: Guidelines on the management of abnormal liver blood tests. Philip N Newsome, et al. Gut. 2018 Jan;67(1):6-19. PMC5754852, F1

Caption: Response to abnormal liver blood tests. This figure details the initial response to abnormal liver blood tests. Boxes in yellow indicate the initial evaluation of the clinical presentation. Patients with marked derangement of liver blood tests, synthetic failure and/or suspicious clinical symptoms/signs should be considered for urgent referral to secondary care (red box). For the remainder, a clinical history alongside evaluation of the pattern of liver blood test derangement will determine choice of pathway and is shown in the grey boxes. A grey box indicates all the tests that should be requested at that stage rather than a hierarchy within it. The presence of metabolic syndrome criteria should be sought to support a diagnosis of NAFLD. For children, the text should be consulted for modification of recommendation. Areas of diagnostic uncertainty are indicated in orange boxes and the decision for repeat testing or referral to secondary care will be influenced by the magnitude of enzyme elevation and clinical context. Green boxes indicate final/definitive outcomes for users of the pathway. *Abnormal USS may well include extrahepatic biliary obstruction due to malignancy, which should result in urgent referral. ALP, alkaline phosphatase; ALT, alanine aminotransferase; ARLD, alcohol-related liver disease; AST, aspartate aminotransferase; BMI, body mass index; FBC, full blood count; GGT, γ-glutamyltransferase; INR, international normalised ratio; LDH, lactate dehydrogenase; NAFLD, non-alcoholic fatty liver disease; T2DM, type 2 diabetes mellitus; USS, ultrasound scan.
